MNXR199908: reaction in the MetaNetX namespace

Reaction: 2-oxoglutarate + dTDP-4-amino-4-deoxy-3-methyl-beta-L-rhamnose = dTDP-4-dehydro-3-methyl-beta-L-rhamnose + L-glutamate
Mass and charge balanced.
Compounds:
- 2-oxoglutarate (MNXM1368744; chebi:16810), C5H4O5, charge -2, SMILES O=C([O-])CCC(=O)C(=O)[O-]
- dTDP-4-amino-4-deoxy-3-methyl-beta-L-rhamnose (MNXM1559810; metacycM:CPD-25723), C17H28N3O14P2, charge -1, SMILES CC1=CN([C@H]2C[C@H](O)[C@@H](COP(=O)([O-])OP(=O)([O-])O[C@H]3O[C@@H](C)[C@H]([NH3+])[C@@](C)(O)[C@H]3O)O2)C(=O)NC1=O
- dTDP-4-dehydro-3-methyl-beta-L-rhamnose (MNXM1559809; metacycM:CPD-25722), C17H24N2O15P2, charge -2, SMILES CC1=CN([C@H]2C[C@H](O)[C@@H](COP(=O)([O-])OP(=O)([O-])O[C@H]3O[C@@H](C)C(=O)[C@@](C)(O)[C@H]3O)O2)C(=O)NC1=O
- L-glutamate (MNXM741173; chebi:29985), C5H8NO4, charge -1, SMILES [NH3+][C@@H](CCC(=O)[O-])C(=O)[O-]
EC numbers: 2.6.1

The same reaction in each source database:
- MetaCyc RXN-23239: dTDP-4-amino-4-deoxy-3-methyl-beta-L-rhamnose + 2-oxoglutarate <=> dTDP-4-dehydro-3-methyl-beta-L-rhamnose + L-glutamate
